dexloxiglumide
Homo sapiens, Comparative Toxicogenomics Database, MeSH C103490

Interactions in context:
- dexloxiglumide inhibits the reaction [osteum results in increased secretion of GCG protein] (PMID 19837920)
- dexloxiglumide inhibits the reaction [osteum results in decreased expression of GHRL protein] (PMID 17138722)
- dexloxiglumide inhibits the reaction [osteum results in increased secretion of NTS protein] (PMID 18303078)
- dexloxiglumide inhibits the reaction [osteum results in increased expression of PYY protein] (PMID 17138722)
